Curated chemical-gene interactions, Comparative Toxicogenomics Database
Organism: Danio rerio

Interactions in context:
- the compound inhibits the reaction [PNPLA6 protein results in increased metabolism of phenyl valerate] (PMID 33483753)

Effects on cell and tissue processes:
- the compound affects larval locomotory behavior (PMID 33483753)

Compound: triparacresyl phosphate (MeSH C421642)
